Kinetic measurements of one enzymatic reaction
Saccharomyces cerevisiae: D-arabinose 1-dehydrogenase (EC 1.1.1.116), ARA2 (Q04212). Source: NAD+-specific D-arabinose dehydrogenase and its contribution to erythroascorbic acid production in Saccharomyces cerevisiae (PMID 17097644).
  forward direction; recombinant; pH 8.2, 25 °C; concentration(NAD+) 0.005 M, Km(L-Gulose) 0.056 M, Vmax 1.833e-08 mol s^-1 g^-1

Reaction: NAD+ + L-Gulose <-> Unknown + NADH + H+ (SABIO-RK)